Glycerol phosphate shuttle in Saccharomyces cerevisiae S288C
Subsystem of OptFlux repository model iTO977, a genome-scale metabolic model of Saccharomyces cerevisiae S288C. It holds 2 reactions.

1. Transport of sn-glycerol 3-phosphate, mitochondrial
   sn-glycerol 3-phosphate_C3H9O6P [cytoplasm] → sn-glycerol 3-phosphate_C3H9O6P [mitochondrion]

2. Transport of glycerone phosphate, mitochondrial
   glycerone phosphate_C3H7O6P [mitochondrion] → glycerone phosphate_C3H7O6P [cytoplasm]